Mechanistic overview of SHIP1 in regulating lipid metabolism and lysosomal function in AD
The SHIP1-inflammatory-lipid axis in Alzheimer’s disease: from genetic risk to spatiotemporal mechanistic insights. Rongjiao Xi, et al. J Neuroinflammation. 2026;23(NA). PMC13248449, F4

Mechanistic overview of SHIP1 in regulating lipid metabolism and lysosomal function in AD. Extracellular components, including APOE4, Aβ, and necrotic cell debris, activate the TREM2/DAP12 and ITGB8 signaling pathways. SHIP1 acts as a key negative regulator of the PI3K pathway by dephosphorylating PIP3 to PIP2. Loss of SHIP1 or the use of SHIP1 inhibitors leads to excessive PIP3 accumulation, impairing lipid processing capacity and resulting in the accumulation of lipid droplets. Furthermore, SHIP1 decline triggers lysosomal dysfunction and the release of Cathepsin B via CapZ interaction, which ultimately activates the NLRP3 inflammasome. These combined effects drive lipid metabolism disorders and chronic neuroinflammation in Alzheimer’s disease. Detailed descriptions of these pathways are provided in Sect. 4.1. (Created at https://BioRender.com)

Text mining of the figure suggests these Homo sapiens genes: TREM2, ITGB8, SYK, SMAD3, NLRP3
